TM4SF19-DYNLT2B (Homo sapiens): relations recorded in Comparative Toxicogenomics Database

TM4SF19-DYNLT2B is affected by all-trans-retinoic acid [PMID 33167477]; cisplatin [PMID 27392435].